3-oxododecanoyl-acp (cpd11489) in ModelSEED biochemistry

formula C23H42N2O9PRS, charge -2, mass 553.0; SMILES *[NH2+][C@@H](COP(=O)([O-])OCC(C)(C)[C@@H](O)C(=O)NCCC(=O)NCCSC(=O)CC(=O)CCCCCCCCC)C(*)=O

Synonyms: 3-Oxododecanoyl-[acp]; 3-Oxododecanoyl-[acyl-carrier protein]; 3-oxo-dodecanoyl-ACPs; 3-oxododecanoyl-[ACP]; O-(S-3-ketododecanoylpantetheine-4'-phosphoryl)-L-serine(1-) residue; O-(S-3-oxododecanoylpantetheine-4'-phosphoryl)-L-serine residue; O-(S-3-oxododecanoylpantetheine-4'-phosphoryl)-L-serine(1-) residue; a 3-keto-dodecanoyl-[acp]

KEGG C05756; MetaCyc 3-oxo-dodecanoyl-ACPs; ChEBI 78469; BiGG 3oddecACP

Formed in:
- NADP + D-3-Hydroxydodecanoyl-[acp] <=> NADPH + 3-oxododecanoyl-acp (rxn05340, EC 1.1.1.100, 2.3.1.85)
- Decanoyl-ACP + Malonyl-acyl-carrierprotein- <=> CO2 + 3-oxododecanoyl-acp + ACP (rxn05348, EC 2.3.1.179, 2.3.1.180)
- H+ + Malonyl-CoA + Decanoyl-ACP <=> CoA + CO2 + 3-oxododecanoyl-acp (rxn25740, EC 2.3.1.41)
- Decanoyl-CoA + Malonyl-acyl-carrierprotein- <=> CoA + CO2 + 3-oxododecanoyl-acp (rxn51766)
Consumed in:
- NADPH + H+ + 3-oxododecanoyl-acp <=> NADP + 3-hydroxydodecanoyl-acp (rxn12942)
- S-Adenosyl-L-methionine + 3-oxododecanoyl-acp <=> H+ + 5-Methylthioadenosine + ACP + N-(3-oxo-dodecanoyl)-L-homoserine lactone (rxn13855, EC 2.3.1.184)
- H2O + 3-oxododecanoyl-acp <=> H+ + 3-Oxododecanoate + ACP (rxn45372)
- NADPH + H+ + 3-oxododecanoyl-acp <=> NADP + (3R)-hydroxydodecanoyl-[ACP] (rxn51453)